Organism: Homo sapiens
Location: Cell membrane; Single-pass type I membrane protein
General function: Involved in calcium ion binding
Specific function: Potential calcium-dependent cell-adhesion protein. May be involved in the establishment and maintenance of specific neuronal connections in the brain
Domains: Cadherin (PF00028), Cadherin_2 (PF08266)

Associated metabolites:
Calcium

Gene Ontology:
Component: cell part; membrane; plasma membrane
Function: ion binding; cation binding; metal ion binding; binding; calcium ion binding
Process: cellular process; cell adhesion; cell-cell adhesion; homophilic cell adhesion

References:
PMID 15489334, PMID 15372022, PMID 9205841, PMID 10380929

Protein: Protocadherin alpha-9 (gene PCDHA9, UniProt Q9Y5H5, HMDBP07886, locus 5q31); also called PCDH-alpha-9